# Fastigilin B
KEGG compound C09451

Properties:
Formula: C20H26O6
Exact mass: 362.1729
Mol weight: 362.42

Classification:
Phytochemical compounds > Terpenoids > Sesquiterpenoids (C15) > Pseudoguaianolide

Cross-references:
CAS: 6995-11-5
PubChem: 11642
ChEBI: 4982
KNApSAcK: C00003284
J-GLOBAL: J15.475J
